Pathway: 5-phospho-alpha-D-ribose 1-diphosphate biosynthesis
Organism: Listeria innocua serovar 6a (strain ATCC BAA-680 / CLIP 11262)

Class: Metabolic intermediate biosynthesis

Sub-pathway: 5-phospho-alpha-D-ribose 1-diphosphate from D-ribose 5-phosphate (route I)
Step 1 of 1: Ribose-phosphate pyrophosphokinase 1, gene prs1 (lin0238), UniProt Q92F68, EC 2.7.6.1
  D-ribose 5-phosphate + ATP = 5-phospho-alpha-D-ribose 1-diphosphate + AMP + H(+) [RHEA:15609]
  Cofactors: Mg(2+)
  Location: Cytoplasm
  Function: Involved in the biosynthesis of the central metabolite phospho-alpha-D-ribosyl-1-pyrophosphate (PRPP) via the transfer of pyrophosphoryl group from ATP to 1-hydroxyl of ribose-5-phosphate (Rib-5-P).
  Evidence for the pathway: by sequence model
Step 1 of 1: Putative ribose-phosphate pyrophosphokinase 2, gene prs2 (lin0509), UniProt Q92EF1, EC 2.7.6.1
  D-ribose 5-phosphate + ATP = 5-phospho-alpha-D-ribose 1-diphosphate + AMP + H(+) [RHEA:15609]
  Cofactors: Mg(2+)
  Location: Cytoplasm
  Function: Involved in the biosynthesis of the central metabolite phospho-alpha-D-ribosyl-1-pyrophosphate (PRPP) via the transfer of pyrophosphoryl group from ATP to 1-hydroxyl of ribose-5-phosphate (Rib-5-P).
  Evidence for the pathway: by sequence model
